PIAS2 (Homo sapiens): relations recorded in Comparative Toxicogenomics Database
This database curates links between chemicals and genes. Its gene-to-gene pairs are inferred by rule, often only because both genes are linked to the same chemical, so the cited papers may not show a direct effect.

PIAS2 has its expression controlled by NOG [PMID 27188386]; TP53 [PMID 19946333].
PIAS2 has its state changed by OGA.
PIAS2 is affected by 17beta-hydroxy-17-methylestra-4,9,11-trien-3-one [PMID 28751236]; 2,2',4,4'-Tetrabromodiphenyl ether [PMID 19095052]; 2,3,7,8-tetrachlorodibenzodioxine [PMID 21296121]; CGP 52608 [PMID 28238834]; FR900359 [PMID 37730182]; Glyphosate [PMID 31295307]; Mercury [PMID 23920476]; Nor-9-carboxy-delta9-THC [PMID 30521419]; aflatoxin B1 [PMID 27153756]; all-trans-retinoic acid [PMID 33167477]; aristolochic acid A [PMID 33212167]; benzo[a]pyrene [PMID 27901495]; crocidolite asbestos [PMID 17331233]; dorsomorphin [PMID 27188386]; doxorubicin [PMID 29803840]; enzyme inhibitor [PMID 23301498]; gallic acid [PMID 34408198]; hydrogen peroxide [PMID 18951874]; mercury dichloride [PMID 27188386]; methylmercury compound [PMID 23920476]; sunitinib [PMID 31533062]; temozolomide [PMID 31758290]; theophylline [PMID 18951874]; thimerosal [PMID 27188386]; valproic acid [PMID 23179753].
PIAS2 is in a complex with AR; RORA.